Assembly of the SARS-CoV-2 Replication-Transcription Complex (RTC)

Organism: Homo sapiens
Source: Reactome R-HSA-9694271

This COVID-19 pathway has been created by a combination of computational inference from SARS-CoV-1 data (https://reactome.org/documentation/inferred-events) and manual curation, as described in the summation for the overall SARS-CoV-2 infection pathway.
In a sequence of ten reactions, mature non-structural proteins (nsp) generated by cleavage of the SARS-CoV-1 pp1a / pp1ab polyproteins are assembled to form the RTC (Fung & Liu 2019; Kirchdoerfer & Ward 2019). Six of these ten steps have been directly studied in SARS-CoV-2: binding of nsp7 to nsp8 (Gao et al. 2020, Li et al. 2020, Konkolova et al. 2020), recruitment of nsp12 (Gao et al. 2020, Hillen et al. 2020, Li et al. 2020, Yin et al. 2020), binding of nsp14 and nsp10 (Li et al. 2020), binding of nsp13 to nsp12 (Chen et al. 2020) formation of the nsp15 hexamer (Kim et al. 2020), and binding of nsp16 to nsp12 (Li et al. 2020, Rosas-Lemus et al. 2020, Viswanathan et al. 2020).
PMID: 32358203, 32838362, 32277040, 32304108, 32511376, 32438371, 31226023, 32783916, 32709886, 32535228, 31138817

Parent pathway: Translation of Replicase and Assembly of the Replication Transcription Complex

Steps in order:

Reaction 1: nsp12 guanylates nsp7
GTP + nsp7 → N6GMPLys-nsp7 + PPi
Takes place in: cytosol
Catalysed by: pp1ab-nsp12 (rep), protein guanylyltransferase activity
The nucleotidyl transferase in the N-terminal (NiRAN) domain of the SARS-CoV-2 nonstructural protein (nsp12) transfers guanosine-5'-monophosphate onto lysine-2 of nsp7. Nsp7 Lys-2 is well-conserved within the Coronavirinae subfamily. The SARS-CoV-2 RNA-dependent RNA Polymerase (RdRP) structure shows nsp7 Lys-2 located at the interface between nsp8 and nsp12. Similar modiication of nsp8 was observed, with the exact site modified being unknown. Nsp12 possibly also acts as nucleotidyl transferase to mediate viral RNA capping (Conti et al, 2021).
Where:
  nsp7 = any of pp1a-ns7 (ORF1ab), pp1ab-ns7 (rep)
  N6GMPLys-nsp7 = any of N6GMPLys-pp1a-ns7 (ORF1ab), N6GMPLys-nsp7 (rep)
  N6GMPLys-pp1a-ns7 (ORF1ab): with N6-(phospho-5'-guanosine)-L-lysine at 3861
  N6GMPLys-nsp7 (rep): with N6-(phospho-5'-guanosine)-L-lysine at 3861
PMID: 34189273
Follows, from another pathway: 3CLp cleaves pp1a (in Maturation of replicase proteins); 3CLp cleaves nsp6-11 (in Maturation of replicase proteins); 3CLp cleaves pp1ab (in Maturation of replicase proteins)
Next: step 2

Reaction 2: nsp7 binds nsp8
N6GMPLys-nsp7 + nsp8 → nsp7:nsp8
Takes place in: cytosol
SARS-CoV-2 nonstructural proteins nsp7 and nsp8 form a heterodimer (Gao et al. 2020, Li et al. 2020; Xu et al, 2021). A dimer of dimers has also been observed and it has been proposed that this heterotetramer forms a putative RNA-binding site, but cryo-EM studies suggest that the heterotetramer can dissociate into a stable dimeric unit that might bind to nsp12 in the RTC (Konkolova et al. 2020; Couruble et al, 2021).
Where:
  nsp8 = any of pp1a-ns8 (ORF1ab), pp1ab-ns8 (rep)
  nsp7:nsp8 = complex of N6GMPLys-nsp7, nsp8
PMID: 32531208, 32838362, 34121407, 32277040, 34297909, 32438371, 32535228
Follows, from another pathway: 3CLp cleaves nsp6-11 (in Maturation of replicase proteins); 3CLp cleaves pp1ab (in Maturation of replicase proteins)
Next: step 3

Reaction 3: nsp12 binds nsp7 and nsp8
nsp7:nsp8 + nsp8 + nsp12:2Fe4S4 → nsp7:nsp8:nsp12
Takes place in: cytosol
The nsp7:nsp8 heterodimer binds to the RNA-directed RNA polymerase (nsp12) of the SARS-CoV-2 (Gao et al. 2020, Li et al. 2020, Hillen et al. 2020). The second subunit of nsp8, not bound to nsp7, interacts with a different region of nsp12 (Gao et al. 2020, Yin et al. 2020; Courouble et al, 2021; Biswal et al, 2021), as previously found in SARS-CoV-1 (Kirchdoerfer and Ward 2019).
Where:
  nsp12:2Fe4S4 = complex of 2 (4Fe-4S)(2+), pp1ab-nsp12 (rep)
  (4Fe-4S)(2+) = tetra-mu3-sulfido-tetrairon(2+)
  nsp7:nsp8:nsp12 = complex of nsp7:nsp8, nsp8, nsp12:2Fe4S4
PMID: 32358203, 32531208, 32838362, 34121407, 32277040, 32438371, 33999154, 31138817
Follows, from another pathway: 3CLp cleaves nsp6-11 (in Maturation of replicase proteins); nsp12 acquires Fe-S cluster cofactors (in Maturation of replicase proteins)
Next: step 5

Reaction 4: nsp14 binds nsp10
nsp10 + pp1ab-nsp14 (rep)(5926-6452) → nsp10:nsp14
Takes place in: cytosol
The interaction between nsp10 and nsp14 is conserved in SARS-CoV-2 virus (Li et al. 2020; Xu et al, 2021; Yan et al, 2021; Baddock et al, 2022). In SARS-CoV-1, nsp10 was shown to form a stable complex with nsp14 (Bouvet et al. 2012) and serve as a co-factor for nsp14, stimulating its 3'->5' exonuclease activity (Bouvet et al. 2012, Subissi et al. 2014, Bouvet et al. 2014).
Where:
  nsp10 = any of pp1a-ns10 (ORF1ab), pp1ab-ns10 (rep)
  nsp10:nsp14 = complex of nsp10, pp1ab-nsp14 (rep)(5926-6452)
PMID: 25074927, 35037045, 32838362, 34143953, 34297909, 25197083, 22635272
Follows, from another pathway: 3CLp cleaves nsp6-11 (in Maturation of replicase proteins); 3CLp cleaves pp1ab (in Maturation of replicase proteins)
Next: step 7, step 5

Reaction 5: nsp14 binds nsp12
nsp7:nsp8:nsp12 + nsp10:nsp14 → nsp7:nsp8:nsp12:nsp14:nsp10
Takes place in: cytosol
This COVID-19 event has been created by a combination of computational inference (see https://reactome.org/documentation/inferred-events) from SARS-CoV-1 data and manual curation, as described in the summation for the overall SARS-CoV-2 infection pathway.
Non-structural protein 14 (nsp14) of the human SARS coronavirus is a bifunctional enzyme bearing 3'-5 exoribonuclease activity involved in replication fidelity and RNA cap N7-guanine methyltransferase activity involved in 5'-RNA capping. nsp14 binds to the minimal replication and transcription complex (RTC), composed of nsp7, nsp8, and nsp12, by directly binding to nsp12 (the main RNA-dependent RNA polymerase). Binding of nsp14 does not affect the processivity of the RTC (Minskaia et al. 2006, Subissi et al. 2014).
Where:
  nsp7:nsp8:nsp12:nsp14:nsp10 = complex of nsp7:nsp8:nsp12, nsp10:nsp14
PMID: 16549795, 25197083
Next: step 6

Reaction 6: nsp13 binds nsp12
2 Helicase (rep)(5325-5925) + nsp7:nsp8:nsp12:nsp14:nsp10 → nsp7:nsp8:nsp12:nsp14:nsp10:nsp13
Takes place in: cytosol
nsp13, which functions as the viral helicase, is as a part of the SARS coronavirus 2 (SARS-CoV-2) replication-transcription complex (RTC). Two molecules of SARS-CoV-2 nsp13 are found in the RTC complex. N-terminal domains of each nsp13 interact with N-terminal extensions of each copy of nsp8, while nsp13 molecule interacts with the thumb region of nsp12, the viral RNA-dependent RNA polymerase. One nsp13 molecule of SARS-CoV-2 is tightly bound to the RTC, while the other nsp13 molecule is dissociable (Chen et al. 2020). In SARS-CoV-1, nsp13 has been reported to directly interact with nsp12, and nsp12 was shown to increase the helicase activity of nsp13 (von Brunn et al. 2007, Adedeji et al. 2012, Jia et al. 2019).
Where:
  nsp7:nsp8:nsp12:nsp14:nsp10:nsp13 = complex of 2 Helicase (rep)(5325-5925), nsp7:nsp8:nsp12:nsp14:nsp10
PMID: 17520018, 22615777, 31131400, 33208736, 32783916, 33232691
Follows, from another pathway: 3CLp cleaves pp1ab (in Maturation of replicase proteins)
Next: step 9

Reaction 7: nsp10:nsp14 binds to ExoN inhibitors
ExoN inhibitors + nsp10:nsp14 → ExoN inhibitors:nsp10:nsp14
Takes place in: cytosol
Nsp14:nsp10 (ExoN) is a highly versatile nuclease capable of digesting a wide variety of RNA structures, including those with a blocked 3’-terminus. The enzyme needs Mg2+ or Mn2+ as cofactor (Saramago et al, 2021). Raltegravir and ebselen have been shown to inhibit the nsp14:nsp10 complex in vitro (Baddock et al, 2020). Raltegravir is an approved HIV-1 integrase strand transfer inhibitor (Hicks & Gulick, 2009). Ebselen is a mimic of glutathione peroxidase with antioxidant activity, as well as an inhibitor of SARS-CoV-2 PLpro protease (nsp3) and main protease (nsp5) (Jin et al, 2020; Weglarz-Tomczak et al, 2021).
Where:
  ExoN inhibitors = any of raltegravir, ebselen
  raltegravir = raltegravir [Guide to Pharmacology:11571]
  ebselen = ebselen [Guide to Pharmacology:10583]
  ExoN inhibitors:nsp10:nsp14 = complex of ExoN inhibitors, nsp10:nsp14
PMID: 33574416, 32272481, 33705595, 19231980

Reaction 8: nsp15 forms a hexamer
6 pp1ab-nsp15 (rep)(6453-6798) → nsp15 hexamer
Takes place in: cytosol
nsp15 of SARS-CoV-2 shares 88% sequence identity and 95% sequence similarity with nsp15 of SARS-CoV-1. Similar to its SARS-CoV-1 orthologue, nsp15 of SARS-CoV-2 forms a hexamerthat consists of a dimer of trimers. Hexamer formation is necessary for the endonuclease activity of nsp15. nsp15 preferentially cleaves 3' of uridines, generating 2'-3' cyclic phosphates after cleavage. nsp15 requires Mn2+ ions for catalytic activity. C-terminal domain contains the active site, which faces away from the center of the hexamer and contains the extreme C-terminal residues (Kim et al. 2020).
Where:
  nsp15 hexamer = complex of 6 pp1ab-nsp15 (rep)(6453-6798)
PMID: 32803198, 32304108
Follows, from another pathway: 3CLp cleaves pp1ab (in Maturation of replicase proteins)
Next: step 9
Leads on, in another pathway, to: nsp15 cleaves viral poly(U)-RNA (in Replication of the SARS-CoV-2 genome); nsp15 binds RB1 (in Replication of the SARS-CoV-2 genome)

Reaction 9: nsp15 binds nsp8
nsp7:nsp8:nsp12:nsp14:nsp10:nsp13 + nsp15 hexamer → nsp7:nsp8:nsp12:nsp14:nsp10:nsp13:nsp15
Takes place in: cytosol
This COVID-19 event has been created by a combination of computational inference (see https://reactome.org/documentation/inferred-events) from SARS-CoV-1 data and manual curation, as described in the summation for the overall SARS-CoV-2 infection pathway.
Nonstructural protein 15 (nsp15) of the SARS coronavirus (SARS-CoV-1) binds to the replication-transcription complex (RTC) through interaction with nsp8 (Imbert et al. 2008). This interaction appears to be conserved in other coronaviruses, such as mouse hepatitis virus (MHV) (Athmer et al. 2017). nsp15 is an endonuclease characteristic for the order Nidovirales that includes the family Coronaviridae. nsp15 preferentially cleaves 3' of uridines, generating 2'-3' cyclic phosphates after cleavage. nsp15 requires Mn2+ ions for catalytic activity. Functional nsp15 is needed for production of viable virions and for viral transcription (Guarino et al. 2005, Ricagno et al. 2006, Bhardwaj et al. 2006, Joseph et al. 2007, Bhardwaj et al. 2008, Bhardwaj et al. 2012). The biological role of nsp15 has not been elucidated. It may degrade host mRNAs to shut down host translation, but so far no human or viral RNA targets have been identified.
Where:
  nsp7:nsp8:nsp12:nsp14:nsp10:nsp13:nsp15 = complex of nsp7:nsp8:nsp12:nsp14:nsp10:nsp13, nsp15 hexamer
PMID: 16216269, 18045871, 16828802, 18255185, 28143984, 16882730, 17409150, 22301153
Next: step 12

Reaction 10: Nsp3:nsp4 binds to nsp6
nsp6 + nsp3:nsp4 → nsp3:nsp4:nsp6
Takes place in: double membrane vesicle viral factory outer membrane
This COVID-19 event has been created by a combination of computational inference (see https://reactome.org/documentation/inferred-events) from SARS-CoV-1 data and manual curation, as described in the summation for the overall SARS-CoV-2 infection pathway.
The SARS-CoV nsp3 was shown to bind ORF7a and Nsp6 by using proteomics analysis (Neuman et al, 2008)
Where:
  nsp6 = any of pp1a-nsp6 (ORF1ab), pp1ab-nsp6 (rep)
  nsp3:nsp4 = complex of nsp4, nsp3
  nsp4 = any of pp1a-ns4 (ORF1ab) {N-glycosylated residue at 2871}, pp1ab-nsp4 (rep)(2764-3263) {N-glycosylated residue}
  nsp3 = any of pp1a-ns3 (ORF1ab) {N-glycosylated residue}, pp1ab-nsp3 (rep) {N-glycosylated residue}
  nsp3:nsp4:nsp6 = complex of nsp6, nsp3:nsp4
PMID: 18367524
Follows, from another pathway: Nsp3, nsp4, and nsp6 produce replicative organelles (in Translation of Replicase and Assembly of the Replication Transcription Complex)
Next: step 12

Reaction 11: nsp16 binds nsp10
2 Mg2+/Mn2+ + pp1ab-nsp16 (rep)(6799-7096) + nsp10 → nsp16:nsp10
Takes place in: cytosol
The interaction between the non-structural proteins nsp16 and nsp10 is conserved in SARS-CoV-2 virus (Li et al. 2020, Viswanathan et al. 2020, Rosas-Lemus et al. 2020; Xu et al, 2021).
In SARS-CoV-1, nsp16 was identified as an AdoMet-dependent (nucleoside-2'O)-methyltransferase involved in capping of viral RNAs. nsp16 binds to nsp10, which serves as a cofactor for nsp16 (Bouvet et al. 2010, Lugari et al. 2010). nsp16 alone is unstable and exhibits 2'-O-methyltransferase activity only in complex with nsp10 (Debarnot et al, 2011; Decroly et al, 2011). nsp10-mediated activation of nsp16 catalytic activity is conserved in all coronaviruses (Wang et al. 2015). The same binding surface of nsp10 interacts with nsp14 and nsp16, suggesting that binding of nsp14 and nsp16 to nsp10 is mutually exclusive. However, as nsp10 is produced in a higher number of copies than nsp14 and nsp16, and as nsp14 and nsp16 act coordinately in RNA capping, it is most likely that nsp14:nsp10 and nsp16:nsp10 complexes co-exist within the viral replication-transcription complex (RTC) (Bouvet et al. 2012, Bouvet et al. 2014). One structural study reported that nsp10 forms dodecamers (Su et al. 2006), which would potentially allow simultaneous binding of nsp14 and nsp16 to nsp10 homomeric complexes, but it is not certain if such homomeric complexes of nsp10 exist in vivo, and if the structure of the nsp10 dodecamer would be permissive for nsp16 binding (Chen et al. 2011). nsp10 contains two zinc fingers which are thought to be involved in RNA binding (Su et al. 2006, Joseph et al. 2006). For efficient 2'-O-methyltransferase activity, two metal ions are bound by the complex. Both Mg2+ and Mn2+ show similarly optimal cofactor activities in vitro (Minasov et al, 2021).
Where:
  Mg2+/Mn2+ = any of Mg2+, Mn2+
  nsp16:nsp10 = complex of 2 Mg2+/Mn2+, pp1ab-nsp16 (rep)(6799-7096), nsp10
PMID: 16873246, 25074927, 34131072, 21637813, 22022266, 20699222, 32838362, 20421945, 34297909, 16873247, 32511376, 21393853, 26041293, 32709886, 22635272
Follows, from another pathway: 3CLp cleaves nsp6-11 (in Maturation of replicase proteins); 3CLp cleaves pp1ab (in Maturation of replicase proteins)
Next: step 12

Reaction 12: nsp3 binds to nsp7-8 and nsp12-16
nsp7:nsp8:nsp12:nsp14:nsp10:nsp13:nsp15 [cytosol] + nsp3:nsp4:nsp6 [double membrane vesicle viral factory outer membrane] + nsp16:nsp10 [cytosol] → RTC [double membrane vesicle viral factory outer membrane]
This COVID-19 event has been created by a combination of computational inference (see https://reactome.org/documentation/inferred-events) from SARS-CoV-1 data and manual curation, as described in the summation for the overall SARS-CoV-2 infection pathway.
On the final assembly, proteomics data suggest that the NAB−βSM−TM1 domains of nsp3 can interact with nsp7 − 8, as well as nsps 12–16, and the domain Y1 plus CoV-Y interacts with nsp9 and nsp12 (Imbert et al., 2008). Also a PL2pro−NAB−βSM−TM1 construct of Nsp3 can bind Nsp4 and Nsp12, while the region from TM1 to the end of Nsp3 only binds Nsp8 (Pan et al., 2008).
Where:
  RTC = complex of nsp7:nsp8:nsp12:nsp14:nsp10:nsp13:nsp15, nsp3:nsp4:nsp6, nsp16:nsp10
PMID: 18255185, 18827877
Leads on, in another pathway, to: RTC binds SARS-CoV-2 genomic RNA complement (minus strand) (in Replication of the SARS-CoV-2 genome); Replication transcription complex binds SARS-CoV-2 genomic RNA (in Replication of the SARS-CoV-2 genome)

Genes (0): 
Severe acute respiratory syndrome coronavirus 2 genes: ORF1ab, rep